# Diallyl sulfide
KEGG compound C08370
Also called: Allyl sulfide

[Properties]
Formula: C6H10S
Exact mass: 114.0503
Mol weight: 114.21

[Cross-references]
CAS: 592-88-1
PubChem: 10566
ChEBI: 4489
KNApSAcK: C00001244
NIKKAJI: J6.765B
